methyl phomopsenoate biosynthesis

Organisms with evidence: Homo sapiens, Ginkgo biloba, Mycobacterium tuberculosis H37Rv, Capsicum annuum, Arabidopsis thaliana, Methanothermobacter marburgensis str. Marburg, Escherichia coli str. K-12 substr. MG1655, Hevea brasiliensis, Saccharomyces cerevisiae, Solanum lycopersicum, Diaporthe amygdali, Aspergillus stellatus, Croton sublyratus, Pantoea agglomerans, Rhodobacter capsulatus, Alternaria brassicicola ATCC 96836, Penicillium paxilli ATCC 26601, Aspergillus clavatus
Source: MetaCyc
The source copy stores no step order; order and directions below are inferred from shared metabolites.

Reaction steps:
1. geranyl diphosphate + isopentenyl diphosphate => (2E,6E)-farnesyl diphosphate + diphosphate (EC 2.5.1.10; FPPSYN-RXN)
   enzyme: farnesyl diphosphate synthase, gene not recorded (protein stellata-2,6,19-triene synthase); cofactors: Mg2+
   enzyme: ω,E,E-farnesyl diphosphate synthase [Homo sapiens], encoded by GGPS1 (O95749)
   enzyme: ω,E,E-farnesyl diphosphate synthase [Ginkgo biloba], encoded by FPS (Q5YJK5); located in cytosol
   enzyme: ω,E,E-farnesyl diphosphate synthase [Mycobacterium tuberculosis], encoded by Rv3398c; cofactors: Mg2+
   enzyme: ω,E,E-farnesyl diphosphate synthase [Capsicum annuum], encoded by GGPPS (P80042)
   enzyme: ω,E,E-farnesyl diphosphate synthase [Arabidopsis thaliana], encoded by FPS1 (At5g47770), FPS2 (At4g17190)
   enzyme: ω,E,E-farnesyl diphosphate synthase [Methanothermobacter marburgensis], encoded by idsA (MTBMA_c05390); activated by Mg2+ (allosteric), Mn2+ (allosteric)
   enzyme: farnesyl diphosphate synthase [Escherichia coli], encoded by ispA (b0421); cofactors: Mg2+; inhibited by iodoacetamide; located in cytosol
   enzyme: ω,E,E-farnesyl diphosphate synthase [Homo sapiens], encoded by FDPS (P14324); cofactors: Mg2+
   enzyme: farnesyl pyrophosphate synthase [Hevea brasiliensis], encoded by hbgg (Q94ID7)
   enzyme: farnesyl diphosphate synthase, gene not recorded (protein phomopsene synthase)
   enzyme: ω,E,E-farnesyl diphosphate synthase [Saccharomyces cerevisiae], encoded by FPP1 (YJL167W); located in cytoplasm
   enzyme: farnesyl diphosphate synthase [Solanum lycopersicum], encoded by LeFPS1 (O65004); cofactors: Mg2+
   enzyme: farnesyl diphosphate synthase [Diaporthe amygdali], encoded by PS
   enzyme: farnesyl diphosphate synthase [Aspergillus stellatus], encoded by Stl-SS
2. (2E,6E)-farnesyl diphosphate + isopentenyl diphosphate => geranylgeranyl diphosphate + diphosphate (EC 2.5.1.29; FARNESYLTRANSTRANSFERASE-RXN)
   enzyme: ω,E,E,E-geranyl-geranyl diphosphate synthase [Methanothermobacter marburgensis], encoded by idsA (MTBMA_c05390); activated by Mn2+ (allosteric), Mg2+ (allosteric)
   enzyme: farnesyltranstransferase [Homo sapiens], encoded by GGPS1 (O95749)
   enzyme: geranylgeranyl pyrophosphate synthase [Arabidopsis thaliana], encoded by GGPS3 (At3g14550), GGPS1 (At4g36810); located in chloroplast, etioplast
   enzyme: geranylgeranyl diohosphate synthase, gene not recorded (protein phomopsene synthase)
   enzyme: geranylgeranyl pyrophosphate synthase [Arabidopsis thaliana], encoded by GGPS2 (At2g23800), GGPS4 (At2g18640); located in endoplasmic reticulum
   enzyme: geranylgeranyl pyrophosphate synthase [Croton sublyratus], encoded by GGPP (Q9SSU0)
   enzyme: geranylgeranyl diphosphate synthase [Pantoea agglomerans], encoded by crtE (P22873)
   enzyme: farnesyltranstransferase [Rhodobacter capsulatus], encoded by crtE (RCAP_rcc00684)
   enzyme: geranylgeranyl pyrophosphate synthase [Capsicum annuum], encoded by GGPPS (P80042)
   enzyme: geranylgeranyl pyrophosphate synthase [Hevea brasiliensis], encoded by hbgg (Q94ID7)
   enzyme: farnesyltranstransferase [Saccharomyces cerevisiae], encoded by BTS1 (YPL069C)
   enzyme: fusicoccadiene synthase [Diaporthe amygdali], encoded by PaDC4:GGS (A2PZA5)
   enzyme: geranylgeranyl diphosphate synthase [Alternaria brassicicola ATCC 96836], encoded by FS (C9K2Q3)
   enzyme: geranylgeranyl pyrophosphate synthase [Arabidopsis thaliana], encoded by GGPS6 (At1g49530); located in mitochondrion
   enzyme: geranylgeranyl diphosphate synthase [Penicillium paxilli ATCC 26601], encoded by paxG (Q9C446); located in peroxisome
   enzyme: geranylgeranyl diphosphate synthase [Aspergillus clavatus], encoded by OC (ACLA_076850); cofactors: Mg2+
   enzyme: geranylgeranyl diphosphate synthase, gene not recorded (protein stellata-2,6,19-triene synthase); cofactors: Mg2+
   enzyme: geranylgeranyl pyrophosphate synthase [Diaporthe amygdali], encoded by PS
   enzyme: geranylgeranyl pyrophosphate synthase [Aspergillus stellatus], encoded by Stl-SS
3. geranylgeranyl diphosphate => phomopsene + diphosphate (EC 4.2.3.-; RXN-17085)
   enzyme: phomopsene synthase, gene not recorded
   enzyme: phomopsene synthase [Diaporthe amygdali], encoded by PS
4. phomopsene => methyl phomopsenoate (RXN-17086)
   no enzyme is linked to this step in the database

Genes (25): GGPS1, FPS, Rv3398c, GGPPS, FPS1, idsA, ispA, FDPS, hbgg, FPP1, FPS2, LeFPS1, PS, Stl-SS, GGPS3, GGPS2, GGPP, crtE, BTS1, PaDC4:GGS, FS, GGPS6, paxG, OC, GGPS4

Identifier: PWY-7721
Pathway class: Diterpenoid Biosynthesis
Expected taxonomic range: Fungi
